Ubiquinone-6 (cpd15290) in ModelSEED biochemistry

formula C39H58O4, charge 0, mass 590.0; SMILES COC1=C(OC)C(=O)C(C/C=C(\C)CC/C=C(\C)CC/C=C(\C)CC/C=C(\C)CC/C=C(\C)CCC=C(C)C)=C(C)C1=O; InChIKey GXNFPEOUKFOTKY-LPHQIWJTSA-N

Synonyms: CoQ-6; Coenzyme Q6; Q6; UQ6; coenzyme-Q6; ubiquinone(30); ubiquinone(6)

KEGG C17568; MetaCyc UBIQUINONE-6; BiGG q6

Formed in:
- 1.5 H+ [outside] + 2 Cytochrome c3+ [outside] + Ubiquinol-6 [outside] <=> 1.5 H+ [inside] + 2 Cytochrome c2+ [outside] + Ubiquinone-6 [outside] (rxn09526)
- S-Adenosyl-L-methionine + 2-Hexaprenyl-3-methyl-5-hydroxy-6-methoxy-1,4-benzoquinone <=> S-Adenosyl-homocysteine + Ubiquinone-6 (rxn13186, EC 2.1.1.114)
- Ubiquinol-6 + Acceptor <=> Ubiquinone-6 + Donor-H2 (rxn26733)
Consumed in:
- H2O [inside] + Spermidine [inside] + Ubiquinone-6 [outside] => 4-Aminobutanal [inside] + 1,3-Propanediamine [inside] + Ubiquinol-6 [outside] (rxn09414)
- Succinate + Ubiquinone-6 => Fumarate + Ubiquinol-6 (rxn09417, EC 1.3.5.1)
- FADH2 + Ubiquinone-6 => FAD + Ubiquinol-6 (rxn09522)
- NADH + H+ + Ubiquinone-6 => NAD + Ubiquinol-6 (rxn09523, EC 1.6.5.2, 1.6.5.3)
- NADH [inside] + H+ [inside] + Ubiquinone-6 [outside] => NAD [inside] + Ubiquinol-6 [outside] (rxn09524)
- Formate [inside] + H+ [inside] + Ubiquinone-6 [outside] => CO2 [inside] + Ubiquinol-6 [outside] (rxn09525)
- S-Dihydroorotate [inside] + Ubiquinone-6 [outside] => Orotate [inside] + Ubiquinol-6 [outside] (rxn09563)
- NADPH + H+ + Ubiquinone-6 <=> NADP + QH2 (rxn36849, EC 1.6.5.2)
- NADH + H+ + Ubiquinone-6 <=> NAD + QH2 (rxn36933, EC 1.6.5.2, 1.6.5.3)
- S-Dihydroorotate + Ubiquinone-6 <=> Orotate + QH2 (rxn38874, EC 1.3.5.2)
- beta-D-Glucose + Ubiquinone-6 <=> Gluconolactone + QH2 (rxn38877, EC 1.1.5.2)
- L-Lactate + Ubiquinone-6 <=> Pyruvate + QH2 (rxn38897)
- 2 H+ + Ubiquinone-6 <=> QH2 (rxn38986)
- Glycerol-3-phosphate + Ubiquinone-6 => Glycerone-phosphate + Ubiquinol-6 (rxn38990, EC 1.1.99.5)
- H2O + Pyruvate + Ubiquinone-6 => CO2 + Acetate + Ubiquinol-6 (rxn42055, EC 1.2.5.1)
- 2 H+ + 2 e- + Ubiquinone-6 <=> Ubiquinol-6 (rxn42264)
- Ubiquinone-6 + ETF-Reduced <=> Ubiquinol-6 + ETF-Oxidized (rxn42731, EC 1.5.5.1)
- Glycerol-3-phosphate [inside] + Ubiquinone-6 [outside] => Glycerone-phosphate [inside] + Ubiquinol-6 [outside] (rxn58440)
- Succinate [inside] + Ubiquinone-6 [outside] => Fumarate [inside] + Ubiquinol-6 [outside] (rxn58717)
- H2O [inside] + Pyruvate [inside] + Ubiquinone-6 [outside] => CO2 [inside] + Acetate [inside] + Ubiquinol-6 [outside] (rxn58756)
- 2 H+ [inside] + 2 e- [outside] + Ubiquinone-6 [outside] <=> Ubiquinol-6 [outside] (rxn59185)